Alpha-1,3-glucosyltransferases
Organism: Homo sapiens
Source: HGNC, mainclass

Members (2):
1. ALG6, ALG8